Pathway figure: Directed acyclic graphs for hypothesized pathways to EOCRC and late-onset CRC
Paper: Early-onset colorectal cancer as an emerging disease of metabolic dysregulation. Mengxi Du, et al. Nat Rev Endocrinol. 2025 Nov;21(11). PMC12707992, F3

Caption: This visualization reflects how early-life exposures might influence colorectal cancer (CRC) risk differently between young adults and older individuals. Potential confounders or mediators, including diet, physical activity, medication use, reproductive factors (for example, pregnancies, menopausal hormone use) and comorbidities, might differ across life stages and influence both exposure and outcome. EOCRC, early-onset CRC; T2DM, type 2 diabetes mellitus
